Reactions and enzymes of one metabolic pathway
1. S-adenosyl-L-methionine + gentamicin X2 = S-adenosyl-L-homocysteine + G418
   enzyme:  (EC 2.1.1); gentamin X2 methyltransferase (EC 2.1.1.B120)
   note: natural substrates
   ids: MetaCyc RXN-13235; BRENDA BS454607
2. S-adenosyl-L-methionine + gentamicin A2 + dioxygen + L-glutamate = gentamicin A + S-adenosyl-L-homocysteine + hydrogen peroxide + 2-oxoglutarate + H+
   enzyme: no enzyme assigned
   note: The exact nature of this transformation is unknown. It involves three different activities - an oxidase, an aminotransferase, and a methyltransfease. However, no intermediates between gentamicin A and gentamicin A2 have been detected.; natural substrates
   ids: MetaCyc RXN-13233
3. S-adenosyl-L-methionine + gentamicin A = gentamicin X2 + S-adenosyl-L-homocysteine + H+
   enzyme:  (EC 2.1.1)
   note: natural substrates
   ids: MetaCyc RXN-13234
4. S-adenosyl-L-methionine + gentamicin C2 = gentamicin C1 + S-adenosyl-L-homocysteine + H+
   enzyme:  (EC 2.1.1)
   note: natural substrates
   ids: MetaCyc RXN-13240
5. S-adenosyl-L-methionine + gentamicin C1a = gentamicin C2b + S-adenosyl-L-homocysteine + H+
   enzyme:  (EC 2.1.1)
   note: natural substrates
   ids: MetaCyc RXN-14346
6. UDP-D-xylose + Paromamine <=> UDP + Gentamicin A2
   enzyme:  (EC 2.4.2)
   note: natural substrates
   ids: MetaCyc RXN-13232
7. gentamicin X2 + dioxygen + L-glutamate = JI-20A + hydrogen peroxide + 2-oxoglutarate
   enzyme: no enzyme assigned
   note: The exact nature of this transformation is unknown. It involves two different activities - an oxidase and an aminotransferase. However, the expected oxo intermediate between |FRAME: CPD-14214| and |FRAME: CPD-14215| has not been observed.; natural substrates
   ids: MetaCyc RXN-13236
8. G-418 + dioxygen + L-glutamate = JI-20B + hydrogen peroxide + 2-oxoglutarate
   enzyme: no enzyme assigned
   note: The exact nature of this transformation is unknown. It involves two different activities - an oxidase and an aminotransferase. However, the expected oxo intermediate between |FRAME: CPD-14209| and |FRAME: CPD-14210| has not been observed.; natural substrates
   ids: MetaCyc RXN-13238
9. 3'-phospho-JI-20A + reduced two electron carrier = gentamicin C1a + oxidized electron carrier + phosphate + H2O
   enzyme: no enzyme assigned
   note: natural substrates, generic
   ids: MetaCyc RXN-13237
10. JI-20B + reduced two electron carrier = gentamicin C2 + H2O + oxidized electron carrier
   enzyme: no enzyme assigned
   note: natural substrates, generic
   ids: MetaCyc RXN-13239
11. JI-20A + ATP = 3'-phospho-JI-20A + ADP + H+
   enzyme: no enzyme assigned
   note: natural substrates
   ids: MetaCyc RXN-14345
12. Gentamicin C2 <=> Gentamicin C2a
   enzyme:  (EC 5.1.99); no enzyme assigned
   note: natural substrates
   ids: MetaCyc RXN-13241
Gene names in square brackets are Swiss-Prot proteins with that EC number.

Pathway: gentamicin biosynthesis (MetaCyc pathway; reactions matched in BKMS-react)